A mathematical model (Homo sapiens)

Compartments: tumor microenvironment (size 1) NCIT:C94498, NCIT:C3058

Species
- Tumor: initial 70; CL:0001064. tumor cell
- CancerStemCell: initial 30; BTO:0004254. cancer stem cekk
- CytotoxicTcell: initial 250; CL:0000910. cytotoxic t cell
- TGFb: initial 50; UniProt P01137 TGFB1. TGF-b
- IFNy: initial 50; UniProt P01579 IFNG. IFN-y
- MHC1: initial 50; NCIT:C20706. MHC1
- MHC2: initial 50; NCIT:C20705. MHC2
- Tumor Plot: symbol Tumor_Plot; initial 7e-07; fixed; CL:0001064. tumor/1e8
- CSC Plot: symbol CSC_Plot; initial 3e-06; fixed; BTO:0004254. CSC/1e7
- CTL Plot: symbol CTL_Plot; initial 2.5; fixed; CL:0000910. CTL/100

Reactions
1. tumor growth: (nothing) => Tumor
   rate = tumor_microenvironment * logistic(r1, Tumor, k1)
   GO:0008283
2. tumor transformation: CancerStemCell => Tumor
   rate = tumor_microenvironment * transformation(ra, Tumor, k1, CancerStemCell, k2)
   GO:0048863
3. tumor killing: Tumor => (nothing)
   modifiers: MHC1 (raises the rate), TGFb (lowers the rate), CytotoxicTcell (raises the rate)
   rate = tumor_microenvironment * killing(at, MHC1, etb, atb, TGFb, CytotoxicTcell, Tumor, ht)
   GO:0002419
4. csc growth: (nothing) => CancerStemCell
   rate = tumor_microenvironment * logistic(r2, CancerStemCell, k2)
   GO:0008283
5. csc killing: CancerStemCell => (nothing)
   modifiers: MHC1, TGFb, CytotoxicTcell
   rate = tumor_microenvironment * killing(as, MHC1, esb, asb, TGFb, CytotoxicTcell, CancerStemCell, hs)
   GO:0002419
6. ctl death: CytotoxicTcell => (nothing)
   rate = tumor_microenvironment * uc * CytotoxicTcell
   GO:0008219
7. ctl source: (nothing) => CytotoxicTcell
   rate = tumor_microenvironment * Constant_flux__irreversible(N)
   GO:0008283
8. tgfb source: (nothing) => TGFb
   rate = tumor_microenvironment * Constant_flux__irreversible(gb)
   GO:0038044
9. tgfb by tumor: (nothing) => TGFb
   modifier: Tumor (raises the rate)
   rate = tumor_microenvironment * one_mod(abt, Tumor)
   GO:0038044
10. tgfb by csc: (nothing) => TGFb
   modifier: CancerStemCell (raises the rate)
   rate = tumor_microenvironment * one_mod(abs, CancerStemCell)
   GO:0038044
11. tgfb decay: TGFb => (nothing)
   rate = tumor_microenvironment * ub * TGFb
   GO:0030163
12. ifny production: (nothing) => IFNy
   modifier: CytotoxicTcell (raises the rate)
   rate = tumor_microenvironment * one_mod(ayc, CytotoxicTcell)
   GO:0072643
13. ifny decay: IFNy => (nothing)
   rate = tumor_microenvironment * uy * IFNy
   GO:0030163
14. mhc1 source: (nothing) => MHC1
   rate = tumor_microenvironment * Constant_flux__irreversible(gm1)
   GO:0009306
15. mhc1 decay: MHC1 => (nothing)
   rate = tumor_microenvironment * um1 * MHC1
   GO:0030163
16. mhc1 stimulation: (nothing) => MHC1
   modifier: IFNy (raises the rate)
   rate = tumor_microenvironment * M1(am1y, IFNy, em1y)
   GO:0009306
17. mhc2 production: (nothing) => MHC2
   modifiers: IFNy (raises the rate), TGFb (lowers the rate)
   rate = tumor_microenvironment * M2(am2y, IFNy, em2y, em2b, am2b, TGFb)
   GO:0009306
18. mhc2 decay: MHC2 => (nothing)
   rate = tumor_microenvironment * um2 * MHC2
   GO:0030163

Rules and equations
- Tumor_Plot = Tumor / 100000000
- CSC_Plot = CancerStemCell / 10000000
- CTL_Plot = CytotoxicTcell / 100
- as = at * 0.1
- es = et
- asb = atb
- esb = etb
- hs = ht
- abs = abt

Functions
- Constant_flux__irreversible(v) = v
- logistic(r, P, k) = r * P * (1 - P / k)
- killing(a1, M1, e, a2, Fb, C, sub, h) = a1 * M1 / (M1 + e) * (a2 + e * (1 - a2) / (Fb + e)) * C * sub / (h + sub)
- transformation(ra, T, k1, S, k2) = ra * T / k1 * S / k2 * (k1 - T)
- one_mod(k, mod) = k * mod
- M2(am2y, Fy, em2y, em2b, am2b, Fb) = am2y * Fy / (Fy + em2y) * (em2b * (1 - am2b) / (Fb + em2b) + am2b)
- M1(am1y, Fy, em1y) = am1y * Fy / (Fy + em1y)

Parameters
r1 = 0.001 1/h; k1 = 1e+08 1; at = 0.12 1/h; et = 50 1; atb = 0.69 1; etb = 10000 1; ht = 5e+08 1; r2 = 0.1 1/h; k2 = 1e+07 1; ra = 0.006 1/h; uc = 0.007 1/h; gb = 63945 1/h
abt = 5.75e-06 1/h; ub = 7 1/h; gm1 = 1.44 1/h; am1y = 2.88 1/h; em1y = 338000 1; um1 = 0.0144 1/h; am2y = 8660 1/h; em2y = 1420 1; am2b = 0.012 1; em2b = 100000 1; um2 = 0.0144 1/h; ayc = 0.000102 1/h
uy = 0.102 1/h; N = 0 1/h

This is Abernathy2016 - glioblastoma treatment (BioModels BIOMD0000000757).

Organism: Homo sapiens
Publication: PMID 27022405
Annotated as: EFO:0000519, GO:0002418

The paper describes a model of glioblastoma. Created by COPASI 4.25 (Build 207)
This model is described in the article: Modeling the Treatment of Glioblastoma Multiforme and Cancer Stem Cells with Ordinary Differential Equations Kristen Abernathy and Jeremy Burke BMC Computational and Mathematical Methods in Medicine Volume 2016, Article ID 1239861, 11 pages
Abstract: Despite improvements in cancer therapy and treatments, tumor recurrence is a common event in cancer patients. One explanation of recurrence is that cancer therapy focuses on treatment of tumor cells and does not eradicate cancer stem cells (CSCs). CSCs are postulated to behave similar to normal stem cells in that their role is to maintain homeostasis. That is, when the population of tumor cells is reduced or depleted by treatment, CSCs will repopulate the tumor, causing recurrence. In this paper, we study the application of the CSC Hypothesis to the treatment of glioblastoma multiforme by immunotherapy. We extend the work of Kogan et al. (2008) to incorporate the dynamics of CSCs, prove the existence of a recurrence state, and provide an analysis of possible cancerous states and their dependence on treatment levels.